MetaCyc pathway class: L-arginine Degradation

ModelSEED biochemistry holds 60 reactions in this class.

Broader classes: Proteinogenic Amino Acid Degradation; Amino Acid Degradation; Degradation/Utilization/Assimilation

Narrower classes: Putrescine Biosynthesis

Pathways whose reactions all fall in this class (30):
- 4-aminobutanoate degradation I (2 reactions)
- 4-aminobutanoate degradation II (2 reactions)
- acetate and ATP formation from acetyl-CoA I (2 reactions)
- arginine dependent acid resistance (1 reactions)
- L-arginine degradation (Stickland reaction) (20 reactions)
- L-arginine degradation I (arginase pathway) (3 reactions)
- L-arginine degradation II (AST pathway) (5 reactions)
- L-arginine degradation III (arginine decarboxylase/agmatinase pathway) (2 reactions)
- L-arginine degradation IV (arginine decarboxylase/agmatine deiminase pathway) (3 reactions)
- L-arginine degradation IX (arginine:pyruvate transaminase pathway) (4 reactions)
- L-arginine degradation V (arginine deiminase pathway) (4 reactions)
- L-arginine degradation VI (arginase 2 pathway) (6 reactions)
- L-arginine degradation VII (arginase 3 pathway) (1 reactions)
- L-arginine degradation VIII (arginine oxidase pathway) (4 reactions)
- L-arginine degradation X (arginine monooxygenase pathway) (3 reactions)
- L-arginine degradation XI (2 reactions)
- L-arginine degradation XII (4 reactions)
- L-citrulline degradation (3 reactions)
- L-ornithine degradation II (Stickland reaction) (14 reactions)
- nitric oxide biosynthesis II (mammals) (4 reactions)
- putrescine biosynthesis I (2 reactions)
- putrescine biosynthesis II (3 reactions)
- putrescine biosynthesis III (1 reactions)
- putrescine biosynthesis IV (4 reactions)
- putrescine degradation I (2 reactions)
- putrescine degradation II (7 reactions)
- superpathway of 4-aminobutanoate degradation (3 reactions)
- superpathway of L-arginine and L-ornithine degradation (16 reactions)
- superpathway of L-arginine, putrescine, and 4-aminobutanoate degradation (14 reactions)
- superpathway of ornithine degradation (11 reactions)